Regulon: XylR regulon
Species: Thermotoga petrophila RKU-1
Database: RegPrecise 3
Biological process: Xylose utilization
Effector: Xylose; Glucose
Regulator family: ROK
Regulator locus tag: Tpet_0814
Regulog: XylR - Thermotogales
Regulator type: Transcription factor
Regulation mode: repressor
Size: 27 genes in 7 operons
Method: comparative genomics reconstruction; positions are relative to the first gene's start codon

Regulated operons:
- xtpN-bgaL. Site: GAAAGTTCTTTAGAGGAAAAAAT at -51 (score 4.9). Genes: xtpN (Tpet_0608): Predicted xylose oligosaccharide ABC transporter, substrate-binding component; bgaL (Tpet_0607): Beta-galactosidase (EC 3.2.1.23).
- xylR-adhB-xylF-xylU-xylE-xylK-xylB. Site: ATTATTTCCCGCATATAATTAAT at -61 (score 5.2). Genes: xylR (Tpet_0814): Xylose-responsive transcription regulator, ROK family; adhB (Tpet_0813): Iron-containing alcohol dehydrogenase; xylF (Tpet_0812): Xylose ABC transporter, permease component; xylU (Tpet_0811): Acetyl xylan esterase XylU (EC 3.1.1.41); xylE (Tpet_0810): Xylose ABC transporter, substrate-binding component; xylK (Tpet_0809): Xylose ABC transporter, ATP-binding component; xylB (Tpet_0808): Xylulose kinase (EC 2.7.1.17).
- xylA-TM1668. Site: ATAATTGATTGATAGAAAAAATT at -38 (score 5). Genes: xylA (Tpet_1124): Xylose isomerase (EC 5.3.1.5); TM1668 (Tpet_1123): conserved hypothetical protein.
- xloE-xloF-xloG-xloK-xloL-xyl3-axeA. Site: AATATTTCCCGAAAGGAAAAAAA at -54 (score 5.4). Genes: xloE (Tpet_0853): Xylose oligosaccharides ABC transporter, sugar-binding protein; xloF (Tpet_0852): Xylose oligosaccharides ABC transporter, permease protein 1; xloG (Tpet_0851): Xylose oligosaccharides ABC transporter, permease protein 2; xloK (Tpet_0850): Xylose oligosaccharides ABC transporter, ATP-binding protein 1; xloL (Tpet_0849): Xylose oligosaccharides ABC transporter, ATP-binding protein 2; xyl3 (Tpet_0848): Beta-xylosidase (EC 3.2.1.37); axeA (Tpet_0847): Acetyl xylan esterase (EC 3.1.1.41).
- xynB. Site: TTTTTTTCCTTTCGGGAAATATT at -189 (score 5.4). Genes: xynB (Tpet_0854): Endo-1,4-beta-xylanase B ( EC 3.2.1.8 ).
- xynA1-cenC. Site: ATTTTTTCTTTACAAAAAATAAC at -87 (score 5.8). Genes: xynA1 (Tpet_0863): Endo-1,4-beta-xylanase A precursor (EC 3.2.1.8); cenC (Tpet_0862): Carbohydrate-binding, CenC domain protein.
- xtpF-xtpG-xtpK-xtpL-xtpE-aguA. Site: GTTATTTTTTGTAAAGAAAAAAT at -255 (score 5.8). Genes: xtpF (Tpet_0864): Xylan oligosaccharide ABC transporter, permease component 1; xtpG (Tpet_0865): Xylan oligosaccharide ABC transporter, permease component 2; xtpK (Tpet_0866): Xylan oligosaccharide ABC transporter, ATP-binding protein 1; xtpL (Tpet_0867): Xylan oligosaccharide ABC transporter, ATP-binding protein 2; xtpE (Tpet_0868): Xylan oligosaccharide ABC transporter, substrate-binding component; aguA (Tpet_0869): Alpha-glucuronidase (EC 3.2.1.139).
